denopamine
organism not stated, Comparative Toxicogenomics Database, MeSH C037293

Interactions in context:
- denopamine binds to and results in increased activity of ADRB1 protein (PMID 15608137, 8764276, 9024225)
